MNXR171587: reaction in the MetaNetX namespace

Reaction: 17-hydroxy-(9Z)-octadecenoate (MNXM101485) + oxidized [NADPH--hemoprotein reductase] (MNXM1090406) + H2O (WATER) = reduced [NADPH--hemoprotein reductase] (MNXM1090405) + (9Z)-octadecenoate (MNXM1364393) + O2 (MNXM735438)
Not balanced or not checked.
Compounds:
- 17-hydroxy-(9Z)-octadecenoate (MNXM101485; chebi:144040), C18H33O3, charge -1, SMILES CC(O)CCCCCC/C=C\CCCCCCCC(=O)[O-]
- oxidized [NADPH--hemoprotein reductase] (MNXM1090406; rheaG:11965)
- H2O (WATER; mnx:WATER), H2O, charge 0, SMILES [H]O[H]
- reduced [NADPH--hemoprotein reductase] (MNXM1090405; rheaG:11964)
- (9Z)-octadecenoate (MNXM1364393; chebi:30823), C18H33O2, charge -1, SMILES CCCCCCCC/C=C\CCCCCCCC(=O)[O-]
- O2 (MNXM735438; chebi:15379), O2, charge 0, SMILES O=O

The same reaction in each source database:
- Rhea 60928: (9Z)-octadecenoate + reduced [NADPH--hemoprotein reductase] + O2 = 17-hydroxy-(9Z)-octadecenoate + oxidized [NADPH--hemoprotein reductase] + H2O + H(+)
